MNXR118156: reaction in the MetaNetX namespace

Reaction: 5'-deoxyadenosine (MNXM1103313) + cob(III)alamin (MNXM736798) + L-methionine (MNXM738804) + 2-methyldiplopterol (MNXM97650) = S-adenosyl-L-methionine (MNXM1363767) + Methylcobalamin (MNXM727391) + hopan-22-ol (MNXM736513)
Mass and charge balanced.
Compounds:
- 5'-deoxyadenosine (MNXM1103313; chebi:17319), C10H13N5O3, charge 0, SMILES C[C@H]1O[C@@H](N2C=NC3=C2N=CN=C3N)[C@H](O)[C@@H]1O
- cob(III)alamin (MNXM736798; seedM:cpd31979), C62H87CoN13O14P, charge 0, SMILES CC1=C(C)C=C2C(=C1)N1C=[N+]2[C@H]2O[C@H](CO)[C@@H](OP(=O)([O-])O[C@H](C)CNC(=O)CC[C@@]3(C)C4=C(C)C5=[N+]6C(=CC7=C(CCC(N)=O)[C@](C)(CC(N)=O)C8=C(C)C9=[N+]%10[C@@](C)([C@@H]([C@@H]3CC(N)=O)N4[Co-2]16%10N78)[C@@](C)(CC(N)=O)[C@@H]9CCC(N)=O)C(C)(C)[C@@H]5CCC(N)=O)[C@H]2O
- L-methionine (MNXM738804; chebi:57844), C5H11NO2S, charge 0, SMILES CSCC[C@H]([NH3+])C(=O)[O-]
- 2-methyldiplopterol (MNXM97650; metacycM:CPD-14518), C31H54O, charge 0, SMILES CC1CC(C)(C)[C@@H]2CC[C@]3(C)[C@H](CC[C@@H]4[C@@]5(C)CC[C@H](C(C)(C)O)[C@@H]5CC[C@]43C)[C@@]2(C)C1
- S-adenosyl-L-methionine (MNXM1363767; chebi:59789), C15H23N6O5S, charge 1, SMILES C[S+](CC[C@H]([NH3+])C(=O)[O-])C[C@H]1O[C@@H](N2C=NC3=C2N=CN=C3N)[C@H](O)[C@@H]1O
- Methylcobalamin (MNXM727391; seedM:cpd12878), C63H90CoN13O14P, charge -1, SMILES CC1=C(C)C=C2C(=C1)N1C=[N+]2[C@H]2O[C@H](CO)[C@@H](OP(=O)([O-])O[C@H](C)CNC(=O)CC[C@@]3(C)C4=C(C)C5=[N+]6C(=CC7=C(CCC(N)=O)[C@](C)(CC(N)=O)C8=C(C)C9=[N+]%10[C@@](C)([C@@H]([C@@H]3CC(N)=O)N4[Co-3]16%10(C)N78)[C@@](C)(CC(N)=O)[C@@H]9CCC(N)=O)C(C)(C)[C@@H]5CCC(N)=O)[C@H]2O
- hopan-22-ol (MNXM736513; chebi:36484), C30H52O, charge 0, SMILES CC(C)(O)[C@H]1CC[C@]2(C)[C@H]3CC[C@@H]4[C@@]5(C)CCCC(C)(C)[C@@H]5CC[C@@]4(C)[C@]3(C)CC[C@@H]12
EC numbers: 2.1.1

The same reaction in each source database:
- MetaCyc RXN-13535: S-adenosyl-L-methionine + hopan-22-ol + methylcob(III)alamin => 2-methyldiplopterol + 5'-deoxyadenosine + L-methionine + cob(III)alamin
- ModelSEED rxn45485: S-Adenosyl-L-methionine + 22-Hopanol + Methylcobalamin = L-Methionine + 5'-Deoxyadenosine + cob(III)alamin + 2-methyldiplopterol
